Lcn6 mouse PMID:29045572
GO-CAM causal activity model. Organism: Mus musculus.
Gene products: Lcn6

Activities:
1. activity of Lcn6 [mutant phenotype: PMID 29045572]
   is causally upstream of or within step 2 (acrosome reaction) [mutant phenotype: PMID 29045572]

2. acrosome reaction
   occurs in: cauda epididymis [PMID 29045572]

3. activity of Lcn6 [mutant phenotype: PMID 29045572]
   is causally upstream of or within step 4 (response to calcium ion) [mutant phenotype: PMID 29045572]

4. response to calcium ion
   occurs in: sperm [PMID 29045572]

5. activity of Lcn6 [mutant phenotype: PMID 29045572]
   is causally upstream of or within step 6 (calcium ion homeostasis) [mutant phenotype: PMID 29045572]

6. calcium ion homeostasis
   occurs in: sperm [PMID 29045572]

7. activity of Lcn6 [mutant phenotype: PMID 29045572]
   is causally upstream of or within step 8 (cell maturation) [mutant phenotype: PMID 29045572]

8. cell maturation
   occurs in: sperm [PMID 29045572]